Ortholog: beta-lactamase class D OXA-211
KEGG ortholog K19320
Symbol: blaOXA-211
EC: 3.5.2.6

[Pathways]
beta-Lactam resistance (map01501)

[Modules]
Carbapenem resistance (M00851)

[Functional classification]
KEGG Orthology (KO) > Brite Hierarchies > Protein families: signaling and cellular processes > Antimicrobial resistance genes
Enzymes > 3. Hydrolases > 3.5  Acting on carbon-nitrogen bonds, other than peptide bonds > 3.5.2  In cyclic amides > 3.5.2.6  beta-lactamase
Antimicrobial resistance genes > Gene variants > beta-Lactamase genes > Class D [MT]
Antimicrobial resistance: KEGG signatures [br01600.html] > Signature KOs for antimicrobial resistance

[Cross-references]
COG: COG2602
GO: 0008800 0008658

[References]
Figueiredo S et al. Identification of the naturally occurring genes encoding carbapenem-hydrolysing oxacillinases from Acinetobacter haemolyticus, Acinetobacter johnsonii, and Acinetobacter calcoaceticus. Clin Microbiol Infect 18:907-13 (2012) doi:10.1111/j.1469-0691.2011.03708.x
